MNXR183835: pulcherriminic acid synthase

Reaction: cyclo(L-leucyl-L-leucyl) + 4 H(+) + 6 Reduced-ferredoxins + 3 O2 = pulcherriminic acid + 6 Oxidized-ferredoxins + 4 H2O
Mass and charge balanced.
Compounds:
- cyclo(L-leucyl-L-leucyl) (MNXM104156; chebi:67269), C12H22N2O2, charge 0, SMILES CC(C)C[C@@H]1NC(=O)[C@H](CC(C)C)NC1=O
- H(+) (MNXM1; mnx:PROTON), H, charge 1, SMILES [H+]
- Reduced-ferredoxins (MNXM681091; seedM:cpd28082), Fe2S2*8, charge 5, SMILES [*][*][Fe+2]1([*][*])S[Fe+3]([*][*])([*][*])S1
- O2 (MNXM735438; chebi:15379), O2, charge 0, SMILES O=O
- pulcherriminic acid (MNXM108321; chebi:77663), C12H18N2O4, charge -2, SMILES CC(C)CC1=C([O-])[N+]([O-])=C(CC(C)C)C([O-])=[N+]1[O-]
- Oxidized-ferredoxins (MNXM588581; seedM:cpd27757), Fe2S2*8, charge 6, SMILES [*][*][Fe+3]1([*][*])S[Fe+3]([*][*])([*][*])S1
- H2O (WATER; mnx:WATER), H2O, charge 0, SMILES [H]O[H]
EC numbers: 1.14.15.13 (pulcherriminic acid synthase)

The same reaction in each source database:
- ModelSEED rxn41064: 3 O2 + 4 H+ + 6 Reduced-ferredoxins + Cyclo(L-leucyl-L-leucyl) = 4 H2O + 6 Oxidized-ferredoxins + Pulcherriminic acid
